Equation: guanosine + phosphate = alpha-D-ribose 1-phosphate + guanine
Left side:
- guanosine: CHEBI:16750; formula C10H13N5O5, charge 0; SMILES Nc1nc2c(ncn2[C@@H]2O[C@H](CO)[C@@H](O)[C@H]2O)c(=O)[nH]1
- phosphate [hydrogenphosphate]: CHEBI:43474; formula HO4P, charge -2; SMILES O=P([O-])([O-])O
Right side:
- alpha-D-ribose 1-phosphate [α-D-ribose 1-phosphate(2−)]: CHEBI:57720; formula C5H9O8P, charge -2; SMILES O=P([O-])([O-])O[C@H]1O[C@H](CO)[C@@H](O)[C@H]1O
- guanine: CHEBI:16235; formula C5H5N5O, charge 0; SMILES Nc1nc2[nH]cnc2c(=O)[nH]1
Reaction SMILES (left to right): NC1=NC2=C(N=CN2[C@@H]2O[C@H](CO)[C@@H](O)[C@H]2O)C(=O)N1.O=P([O-])([O-])O>>O=P([O-])([O-])O[C@H]1O[C@H](CO)[C@@H](O)[C@H]1O.NC1=NC2=C(N=CN2)C(=O)N1
Status: approved, chemically balanced.
Specific form of: a purine D-ribonucleoside + phosphate = a purine nucleobase + alpha-D-ribose 1-phosphate (RHEA:19805)

Enzymes curated in Swiss-Prot (201 proteins, 195 organisms):
- Anopheles gambiae (African malaria mosquito): pnp (A4Q998; experimental; PMID:17918964)
- Escherichia coli (strain K12): deoD (P0ABP8; experimental; PMID:21672603, PMID:235429); ppnP (P0C037; experimental; PMID:27941785)
- Halorubrum lacusprofundi (strain ATCC 49239 / DSM 5036 / JCM 8891 / ACAM 34): Hlac_2318 (B9LS20; physiological direction left-to-right; experimental; PMID:36434094)
- Homo sapiens (Human): PNP (P00491; experimental; PMID:9305964); LACC1 (Q8IV20; physiological direction left-to-right; experimental; PMID:31978345)
- Plasmodium falciparum: PNP (Q8T9Z7; experimental; PMID:11707439)
- Plasmodium falciparum (isolate 3D7): PNP (Q8I3X4; experimental; PMID:19575810)
- Plasmodium vivax (strain Salvador I): PNP (A5K9M4; experimental; PMID:19575810)
- Pyrococcus furiosus (strain ATCC 43587 / DSM 3638 / JCM 8422 / Vc1): PF0853 (Q8U2I1; experimental; PMID:17419725)
- Salmonella typhimurium (strain LT2 / SGSC1412 / ATCC 700720): deoD (Q8ZJV7; experimental; PMID:235429); ppnP (Q8ZRE7; by sequence model)
- Acidovorax ebreus (strain TPSY) (Diaphorobacter sp. (strain TPSY)): ppnP (B9MBJ1; by sequence model)
- Acidovorax sp. (strain JS42): ppnP (A1W9F8; by sequence model)
- Acinetobacter baumannii (strain AB307-0294): ppnP (B7H1G4; by sequence model)
- Acinetobacter baumannii (strain ACICU): ppnP (B2I2L6; by sequence model)
- Acinetobacter baumannii (strain ATCC 17978 / DSM 105126 / CIP 53.77 / LMG 1025 / NCDC KC755 / 5377): ppnP (A3M1J3; by sequence model)
- Acinetobacter baumannii (strain AYE): ppnP (B0VE72; by sequence model)
- Acinetobacter baumannii (strain SDF): ppnP (B0VLV6; by sequence model)
- Acinetobacter baylyi (strain ATCC 33305 / BD413 / ADP1): ppnP (Q6FF51; by sequence model)
- Aeromonas hydrophila subsp. hydrophila (strain ATCC 7966 / DSM 30187 / BCRC 13018 / CCUG 14551 / JCM 1027 / KCTC 2358 / NCIMB 9240 / NCTC 8049): ppnP (A0KK62; by sequence model)
- Aeromonas salmonicida (strain A449): ppnP (A4SMV5; by sequence model)
- Albidiferax ferrireducens (strain ATCC BAA-621 / DSM 15236 / T118) (Rhodoferax ferrireducens): ppnP (Q21UZ9; by sequence model)
- Alcanivorax borkumensis (strain ATCC 700651 / DSM 11573 / NCIMB 13689 / SK2): ppnP (Q0VL74; by sequence model)
- Aliivibrio fischeri (strain ATCC 700601 / ES114) (Vibrio fischeri): ppnP (Q5E022; by sequence model)
- Aliivibrio fischeri (strain MJ11) (Vibrio fischeri): ppnP (B5ETU8; by sequence model)
- Aliivibrio salmonicida (strain LFI1238) (Vibrio salmonicida (strain LFI1238)): ppnP (B6ERS6; by sequence model)
- Anaeromyxobacter sp. (strain Fw109-5): ppnP (A7HG34; by sequence model)
- Aromatoleum aromaticum (strain DSM 19018 / LMG 30748 / EbN1) (Azoarcus sp. (strain EbN1)): ppnP (Q5P0Z5; by sequence model)
- Azoarcus olearius: ppnP (A1K7J6; by sequence model)
- Azotobacter vinelandii (strain DJ / ATCC BAA-1303): ppnP (C1DM65; by sequence model)
- Bos taurus (Bovine): PNP (P55859; by similarity)
- Burkholderia ambifaria (strain ATCC BAA-244 / DSM 16087 / CCUG 44356 / LMG 19182 / AMMD) (Burkholderia cepacia (strain AMMD)): ppnP (Q0B8K0; by sequence model)
- Burkholderia ambifaria (strain MC40-6): ppnP (B1YX25; by sequence model)
- Burkholderia cenocepacia (strain ATCC BAA-245 / DSM 16553 / LMG 16656 / NCTC 13227 / J2315 / CF5610) (Burkholderia cepacia (strain J2315)): ppnP (B4ELA5; by sequence model)
- Burkholderia cenocepacia (strain HI2424): ppnP (A0B0V3; by sequence model)
- Burkholderia lata (strain ATCC 17760 / DSM 23089 / LMG 22485 / NCIMB 9086 / R18194 / 383): ppnP (Q397E7; by sequence model)
- Burkholderia multivorans (strain ATCC 17616 / 249): ppnP (A9AR64; by sequence model)
- Burkholderia orbicola (strain AU 1054): ppnP (Q1BNU0; by sequence model)
- Burkholderia orbicola (strain MC0-3): ppnP (B1K3J6; by sequence model)
- Burkholderia vietnamiensis (strain G4 / LMG 22486) (Burkholderia cepacia (strain R1808)): ppnP (A4JP25; by sequence model)
- Cellvibrio japonicus (strain Ueda107) (Pseudomonas fluorescens subsp. cellulosa): ppnP (B3PHG9; by sequence model)
- Chlorobium chlorochromatii (strain CaD3): ppnP (Q3ATW8; by sequence model)
- Citrifermentans bemidjiense (strain ATCC BAA-1014 / DSM 16622 / JCM 12645 / Bem) (Geobacter bemidjiensis): ppnP (B5E8R2; by sequence model)
- Citrobacter koseri (strain ATCC BAA-895 / CDC 4225-83 / SGSC4696): ppnP (A8AK73; by sequence model)
- Clostridioides difficile (strain 630) (Peptoclostridium difficile): ppnP (Q186L5; by sequence model)
- Clostridium beijerinckii (strain ATCC 51743 / NCIMB 8052) (Clostridium acetobutylicum): ppnP (A6LUD4; by sequence model)
- Colwellia psychrerythraea (strain 34H / ATCC BAA-681) (Vibrio psychroerythus): ppnP (Q47UP5; by sequence model)
- Cronobacter sakazakii (strain ATCC BAA-894) (Enterobacter sakazakii): ppnP (A7MLW9; by sequence model)
- Cupriavidus metallidurans (strain ATCC 43123 / DSM 2839 / NBRC 102507 / CH34) (Ralstonia metallidurans): ppnP (Q1LJA2; by sequence model)
- Cupriavidus necator (strain ATCC 17699 / DSM 428 / KCTC 22496 / NCIMB 10442 / H16 / Stanier 337) (Ralstonia eutropha): ppnP (Q0K784; by sequence model)
- Cupriavidus pinatubonensis (strain JMP 134 / LMG 1197) (Cupriavidus necator (strain JMP 134)): ppnP (Q46XL0; by sequence model)
- Cupriavidus taiwanensis (strain DSM 17343 / BCRC 17206 / CCUG 44338 / CIP 107171 / LMG 19424 / R1) (Ralstonia taiwanensis (strain LMG 19424)): ppnP (B3R6D5; by sequence model)
- Dechloromonas aromatica (strain RCB): ppnP (Q47BM2; by sequence model)
- Delftia acidovorans (strain DSM 14801 / SPH-1): ppnP (A9BM59; by sequence model)
- Ectopseudomonas mendocina (strain ymp) (Pseudomonas mendocina): ppnP (A4XVA3; by sequence model)
- Edwardsiella ictaluri (strain 93-146): ppnP (C5BHN8; by sequence model)
- Enterobacter sp. (strain 638): ppnP (A4W766; by sequence model)
- Erwinia tasmaniensis (strain DSM 17950 / CFBP 7177 / CIP 109463 / NCPPB 4357 / Et1/99): ppnP (B2VIS3; by sequence model)
- Escherichia coli (strain 55989 / EAEC): ppnP (B7L546; by sequence model)
- Escherichia coli (strain ATCC 8739 / DSM 1576 / NBRC 3972 / NCIMB 8545 / WDCM 00012 / Crooks): ppnP (B1J057; by sequence model)
- Escherichia coli (strain K12 / DH10B): ppnP (B1XEY0; by sequence model)
- Escherichia coli (strain K12 / MC4100 / BW2952): ppnP (C4ZTF0; by sequence model)
- Escherichia coli (strain SE11): ppnP (B6HZJ1; by sequence model)
- Escherichia coli (strain SMS-3-5 / SECEC): ppnP (B1LIS5; by sequence model)
- Escherichia coli (strain UTI89 / UPEC): ppnP (Q1RFF2; by sequence model)
- Escherichia coli O127:H6 (strain E2348/69 / EPEC): ppnP (B7UJL5; by sequence model)
- Escherichia coli O139:H28 (strain E24377A / ETEC): ppnP (A7ZIE0; by sequence model)
- Escherichia coli O157:H7: ppnP (P0C039; by sequence model)
- Escherichia coli O157:H7 (strain EC4115 / EHEC): ppnP (B5Z2U3; by sequence model)
- Escherichia coli O17:K52:H18 (strain UMN026 / ExPEC): ppnP (B7N8U3; by sequence model)
- Escherichia coli O1:K1 / APEC: ppnP (A1A863; by sequence model)
- Escherichia coli O45:K1 (strain S88 / ExPEC): ppnP (B7MD50; by sequence model)
- Escherichia coli O6:H1 (strain CFT073 / ATCC 700928 / UPEC): ppnP (P0C038; by sequence model)
- Escherichia coli O6:K15:H31 (strain 536 / UPEC): ppnP (Q0TKP9; by sequence model)
- Escherichia coli O7:K1 (strain IAI39 / ExPEC): ppnP (B7NJB1; by sequence model)
- Escherichia coli O8 (strain IAI1): ppnP (B7M3N0; by sequence model)
- Escherichia coli O81 (strain ED1a): ppnP (B7MPF2; by sequence model)
- Escherichia fergusonii (strain ATCC 35469 / DSM 13698 / CCUG 18766 / IAM 14443 / JCM 21226 / LMG 7866 / NBRC 102419 / NCTC 12128 / CDC 0568-73): ppnP (B7LMJ4; by sequence model)
- Geobacter metallireducens (strain ATCC 53774 / DSM 7210 / GS-15): ppnP (Q39UR5; by sequence model)
- Geobacter sp. (strain M21): ppnP (C6E375; by sequence model)
- Geobacter sulfurreducens (strain ATCC 51573 / DSM 12127 / PCA): ppnP (Q74DI8; by sequence model)
- Geotalea daltonii (strain DSM 22248 / JCM 15807 / FRC-32) (Geobacter daltonii): ppnP (B9M2Y9; by sequence model)
- Geotalea uraniireducens (strain Rf4) (Geobacter uraniireducens): ppnP (A5G3P2; by sequence model)
- Hahella chejuensis (strain KCTC 2396): ppnP (Q2SC73; by sequence model)
- Herminiimonas arsenicoxydans: ppnP (A4G3H0; by sequence model)
- Hydrogenovibrio crunogenus (strain DSM 25203 / XCL-2) (Thiomicrospira crunogena): ppnP (Q31FE7; by sequence model)
- Janthinobacterium sp. (strain Marseille) (Minibacterium massiliensis): ppnP (A6SW89; by sequence model)
- Klebsiella pneumoniae subsp. pneumoniae (strain ATCC 700721 / MGH 78578): ppnP (A6T5B6; by sequence model)
- Klebsiella variicola (strain 342) (Klebsiella pneumoniae): ppnP (B5Y110; by sequence model)
- Laribacter hongkongensis (strain HLHK9): ppnP (C1D7Z6; by sequence model)
- Leptospira borgpetersenii serovar Hardjo-bovis (strain JB197): ppnP (Q04PM6; by sequence model)
- Leptospira borgpetersenii serovar Hardjo-bovis (strain L550): ppnP (Q055P9; by sequence model)
- Leptospira interrogans serogroup Icterohaemorrhagiae serovar Lai (strain 56601): ppnP (Q8F7H3; by sequence model)
- Leptospira interrogans serogroup Icterohaemorrhagiae serovar copenhageni (strain Fiocruz L1-130): ppnP (Q72NZ6; by sequence model)
- Leptothrix cholodnii (strain ATCC 51168 / LMG 8142 / SP-6) (Leptothrix discophora (strain SP-6)): ppnP (B1Y2G9; by sequence model)
- Magnetococcus marinus (strain ATCC BAA-1437 / JCM 17883 / MC-1): ppnP (A0LAN9; by sequence model)
- Marinobacter nauticus (strain ATCC 700491 / DSM 11845 / VT8) (Marinobacter aquaeolei): ppnP (A1U4L8; by sequence model)
- Methylobacillus flagellatus (strain ATCC 51484 / DSM 6875 / VKM B-1610 / KT): ppnP (Q1H0L2; by sequence model)
- Methylococcus capsulatus (strain ATCC 33009 / NCIMB 11132 / Bath): ppnP (Q609M6; by sequence model)
- Mus musculus (Mouse): Pnp (P23492; curator inference; PMID:10859343); Lacc1 (Q8BZT9; physiological direction left-to-right; by similarity)
- Nocardia farcinica (strain IFM 10152): ppnP (Q5YZH4; by sequence model)
- Paraburkholderia phytofirmans (strain DSM 17436 / LMG 22146 / PsJN) (Burkholderia phytofirmans): ppnP (B2T9B1; by sequence model)
- Paraburkholderia xenovorans (strain LB400): ppnP (Q13FB9; by sequence model)
- Paracidovorax citrulli (strain AAC00-1) (Acidovorax citrulli): ppnP (A1TNA3; by sequence model)
- Pectobacterium atrosepticum (strain SCRI 1043 / ATCC BAA-672) (Erwinia carotovora subsp. atroseptica): ppnP (Q6D871; by sequence model)
- Pectobacterium carotovorum subsp. carotovorum (strain PC1): ppnP (C6DB05; by sequence model)
- Pelobacter propionicus (strain DSM 2379 / NBRC 103807 / OttBd1): ppnP (A1AUE4; by sequence model)
- Photobacterium profundum (strain SS9): ppnP (Q6LLX8; by sequence model)
- Polaromonas naphthalenivorans (strain CJ2): ppnP (A1VL72; by sequence model)
- Polaromonas sp. (strain JS666 / ATCC BAA-500): ppnP (Q12D54; by sequence model)
- Pseudoalteromonas atlantica (strain T6c / ATCC BAA-1087): ppnP (Q15VL9; by sequence model)
- Pseudoalteromonas translucida (strain TAC 125): ppnP (Q3IDP9; by sequence model)
- Pseudomonas aeruginosa (strain ATCC 15692 / DSM 22644 / CIP 104116 / JCM 14847 / LMG 12228 / 1C / PRS 101 / PAO1): ppnP (Q9I3E3; by sequence model)
- Pseudomonas aeruginosa (strain LESB58): ppnP (B7UVE8; by sequence model)
- Pseudomonas aeruginosa (strain UCBPP-PA14): ppnP (Q02K58; by sequence model)
- Pseudomonas entomophila (strain DSM 28517 / CCUG 61470 / CECT 7985 / L48): ppnP (Q1ICG2; by sequence model)
- Pseudomonas fluorescens (strain ATCC BAA-477 / NRRL B-23932 / Pf-5): ppnP (Q4K8Z0; by sequence model)
- Pseudomonas fluorescens (strain Pf0-1): ppnP (Q3K965; by sequence model)
- Pseudomonas fluorescens (strain SBW25): ppnP (C3K0G3; by sequence model)
- Pseudomonas paraeruginosa (strain DSM 24068 / PA7) (Pseudomonas aeruginosa (strain PA7)): ppnP (A6V7S3; by sequence model)
- Pseudomonas putida (strain ATCC 47054 / DSM 6125 / CFBP 8728 / NCIMB 11950 / KT2440): ppnP (Q88F51; by sequence model)
- Pseudomonas putida (strain ATCC 700007 / DSM 6899 / JCM 31910 / BCRC 17059 / LMG 24140 / F1): ppnP (A5W0W6; by sequence model)
- Pseudomonas putida (strain GB-1): ppnP (B0KPU9; by sequence model)
- Pseudomonas putida (strain W619): ppnP (B1JBX3; by sequence model)
- Pseudomonas savastanoi pv. phaseolicola (strain 1448A / Race 6) (Pseudomonas syringae pv. phaseolicola (strain 1448A / Race 6)): ppnP (Q48KQ0; by sequence model)
- Pseudomonas syringae pv. syringae (strain B728a): ppnP (Q4ZVE4; by sequence model)
- Pseudomonas syringae pv. tomato (strain ATCC BAA-871 / DC3000): ppnP (Q884R6; by sequence model)
- Psychrobacter arcticus (strain DSM 17307 / VKM B-2377 / 273-4): ppnP2 (Q4FTI5; by sequence model); ppnP1 (Q4FVM5; by sequence model)
- Psychrobacter cryohalolentis (strain ATCC BAA-1226 / DSM 17306 / VKM B-2378 / K5): ppnP2 (Q1QCI5; by sequence model); ppnP1 (Q1QEQ5; by sequence model)
- Psychromonas ingrahamii (strain DSM 17664 / CCUG 51855 / 37): ppnP (A1SZG8; by sequence model)
- Ralstonia nicotianae (strain ATCC BAA-1114 / GMI1000) (Ralstonia solanacearum): ppnP (Q8XWC2; by sequence model)
- Ralstonia pickettii (strain 12J): ppnP (B2UBA2; by sequence model)
- Rattus norvegicus (Rat): Pnp (P85973; by similarity)
- Rhodopirellula baltica (strain DSM 10527 / NCIMB 13988 / SH1): ppnP (Q7USA1; by sequence model)
- Saccharophagus degradans (strain 2-40 / ATCC 43961 / DSM 17024): ppnP (Q21KC3; by sequence model)
- Salmonella agona (strain SL483): ppnP (B5EWS3; by sequence model)
- Salmonella arizonae (strain ATCC BAA-731 / CDC346-86 / RSK2980): ppnP (A9MMR9; by sequence model)
- Salmonella choleraesuis (strain SC-B67): ppnP (Q57SH3; by sequence model)
- Salmonella dublin (strain CT_02021853): ppnP (B5FKP6; by sequence model)
- Salmonella enteritidis PT4 (strain P125109): ppnP (B5QTE0; by sequence model)
- Salmonella gallinarum (strain 287/91 / NCTC 13346): ppnP (B5R5Y2; by sequence model)
- Salmonella heidelberg (strain SL476): ppnP (B4T8N0; by sequence model)
- Salmonella newport (strain SL254): ppnP (B4SW31; by sequence model)
- Salmonella paratyphi A (strain AKU_12601): ppnP (B5BDE2; by sequence model)
- Salmonella paratyphi A (strain ATCC 9150 / SARB42): ppnP (Q5PFU0; by sequence model)
- Salmonella paratyphi B (strain ATCC BAA-1250 / SPB7): ppnP (A9MX47; by sequence model)
- Salmonella paratyphi C (strain RKS4594): ppnP (C0Q7R4; by sequence model)
- Salmonella schwarzengrund (strain CVM19633): ppnP (B4TZG4; by sequence model)
- Salmonella typhi: ppnP (Q8Z8Y9; by sequence model)
- Serratia proteamaculans (strain 568): ppnP (A8GAJ0; by sequence model)
- Shewanella amazonensis (strain ATCC BAA-1098 / SB2B): ppnP (A1SB70; by sequence model)
- Shewanella baltica (strain OS155 / ATCC BAA-1091): ppnP (A3CZ93; by sequence model)
- Shewanella baltica (strain OS185): ppnP (A6WHZ7; by sequence model)
- Shewanella baltica (strain OS195): ppnP (A9KX59; by sequence model)
- Shewanella baltica (strain OS223): ppnP (B8E465; by sequence model)
- Shewanella denitrificans (strain OS217 / ATCC BAA-1090 / DSM 15013): ppnP (Q12P69; by sequence model)
- Shewanella frigidimarina (strain NCIMB 400): ppnP (Q088X9; by sequence model)
- Shewanella halifaxensis (strain HAW-EB4): ppnP (B0TV29; by sequence model)
- Shewanella oneidensis (strain ATCC 700550 / JCM 31522 / CIP 106686 / LMG 19005 / NCIMB 14063 / MR-1): ppnP (Q8E927; by sequence model)
- Shewanella pealeana (strain ATCC 700345 / ANG-SQ1): ppnP (A8H8U2; by sequence model)
- Shewanella putrefaciens (strain CN-32 / ATCC BAA-453): ppnP (A4Y2C8; by sequence model)
- Shewanella sp. (strain ANA-3): ppnP (A0KRT7; by sequence model)
- Shewanella sp. (strain MR-4): ppnP (Q0HNM4; by sequence model)
- Shewanella sp. (strain MR-7): ppnP (Q0HQ66; by sequence model)
- Shewanella sp. (strain W3-18-1): ppnP (A1REI6; by sequence model)
- Shigella boydii serotype 18 (strain CDC 3083-94 / BS512): ppnP (B2U3Z3; by sequence model)
- Shigella boydii serotype 4 (strain Sb227): ppnP (Q325K7; by sequence model)
- Shigella dysenteriae serotype 1 (strain Sd197): ppnP (Q32JE0; by sequence model)
- Shigella flexneri: ppnP (P0C040; by sequence model)
- Shigella flexneri serotype 5b (strain 8401): ppnP (Q0T7J7; by sequence model)
- Shigella sonnei (strain Ss046): ppnP (Q3Z519; by sequence model)
- Sorangium cellulosum (strain So ce56) (Polyangium cellulosum (strain So ce56)): ppnP (A9FFI1; by sequence model)
- Sulfurimonas denitrificans (strain ATCC 33889 / DSM 1251) (Thiomicrospira denitrificans (strain ATCC 33889 / DSM 1251)): ppnP (Q30NQ5; by sequence model)
- Sulfurovum sp. (strain NBC37-1): ppnP (A6QCX3; by sequence model)
- Syntrophotalea carbinolica (strain DSM 2380 / NBRC 103641 / GraBd1) (Pelobacter carbinolicus): ppnP (Q3A4X0; by sequence model)
- Teredinibacter turnerae (strain ATCC 39867 / T7901): ppnP (C5BHX0; by sequence model)
- Thermococcus kodakarensis (strain ATCC BAA-918 / JCM 12380 / KOD1) (Pyrococcus kodakaraensis (strain KOD1)): TK1482 (Q5JJB8; curator inference; PMID:25822915)
- Thiobacillus denitrificans (strain ATCC 25259 / T1): ppnP (Q3SHT2; by sequence model)
- Tolumonas auensis (strain DSM 9187 / NBRC 110442 / TA 4): ppnP (C4L823; by sequence model)
- Trichlorobacter lovleyi (strain ATCC BAA-1151 / DSM 17278 / SZ) (Geobacter lovleyi): ppnP (B3E2L0; by sequence model)
- Vibrio atlanticus (strain LGP32) (Vibrio splendidus (strain Mel32)): ppnP (B7VTF8; by sequence model)
- Vibrio campbellii (strain ATCC BAA-1116): ppnP (A7N609; by sequence model)
- Vibrio cholerae serotype O1 (strain ATCC 39315 / El Tor Inaba N16961): ppnP (Q9KKY0; by sequence model)
- Vibrio parahaemolyticus serotype O3:K6 (strain RIMD 2210633): ppnP (Q87K41; by sequence model)
- Vibrio vulnificus (strain CMCP6): ppnP (Q8D4S0; by sequence model)
- Vibrio vulnificus (strain YJ016): ppnP (Q7MGC2; by sequence model)
- Wolinella succinogenes (strain ATCC 29543 / DSM 1740 / CCUG 13145 / JCM 31913 / LMG 7466 / NCTC 11488 / FDC 602W) (Vibrio succinogenes): ppnP (Q7MSS9; by sequence model)
- Yersinia enterocolitica serotype O:8 / biotype 1B (strain NCTC 13174 / 8081): ppnP (A1JNV1; by sequence model)
- Yersinia pestis: ppnP (Q8ZC17; by sequence model)
- Yersinia pestis (strain Pestoides F): ppnP (A4TPJ3; by sequence model)
- Yersinia pestis bv. Antiqua (strain Angola): ppnP (A9R2W2; by sequence model)
- Yersinia pestis bv. Antiqua (strain Antiqua): ppnP (Q1C4F4; by sequence model)
- Yersinia pestis bv. Antiqua (strain Nepal516): ppnP (Q1CLB9; by sequence model)
- Yersinia pseudotuberculosis serotype I (strain IP32953): ppnP (Q66DY1; by sequence model)
- Yersinia pseudotuberculosis serotype IB (strain PB1/+): ppnP (B2K6R0; by sequence model)
- Yersinia pseudotuberculosis serotype O:1b (strain IP 31758): ppnP (A7FLH4; by sequence model)
- Yersinia pseudotuberculosis serotype O:3 (strain YPIII): ppnP (B1JIG6; by sequence model)

Literature: PMID:19575810, PMID:27941785, PMID:17918964, PMID:11707439

Enzyme classification: EC 2.4.2.1, purine-nucleoside phosphorylase; EC 2.4.2.15, guanosine phosphorylase
Gene Ontology function: GO:0047975 guanosine phosphorylase activity
Cross-references: KEGG R02147; EcoCyc RXN0-5199; MetaCyc RXN0-5199
Rhea entry RHEA:13233.
